Compound: Glycoprotein N-acetyl-D-glucosaminyl-phospho-D-mannose
KEGG compound C04755

[Properties]
* Formula: C14H25NO14PR

[Reactions]
* Glycoprotein N-acetyl-D-glucosaminyl-phospho-D-mannose + H2O <=> N-Acetyl-D-glucosamine + Glycoprotein phospho-D-mannose (R04373, EC 3.1.4.45)

[Comment]
* Generic compound in reaction hierarchy

[Cross-references]
* PubChem: 7324
